Regulon: MetR regulon
Organism: Roseobacter sp. MED193
Source: RegPrecise 3
Regulator type: Transcription factor
Regulation mode: repressor (activator)
Size: 2 genes in 2 operons
Method: comparative genomics reconstruction; positions are relative to the first gene's start codon
Biological process: Methionine biosynthesis
Effector: Homocysteine
Regulator family: LysR
Regulator locus tag: MED193_22236
Regulog: MetR - Rhodobacterales

Regulated operons:
- metR. Site: GTGAAACAATTTCAT at -49 (score 5). Genes: metR (MED193_22236): Homocysteine-responsive transcriptional regulator of methionine metabolism, LysR family.
- metF. Site: ATGAAATTGTTTCAC at -62 (score 5). Genes: metF (MED193_22231): 5,10-methylenetetrahydrofolate reductase (EC 1.5.1.20).
